The Cell Shape-determining MreBCD (MreBCD) Family (TC 9.B.157)
============================================================

Transporter Classification Database family. Class 9: Incompletely Characterized Transport Systems; subclass 9.B: Putative transport proteins. 5 transport systems.

9.B.157.1.1  The MreBCD complex which forms an essential membrane associated complex. MreD is a 5 TMS protein resembling members of TC family with sequence similarity to the integral membrane transport protein listed under TC# 3.A.1.26.10.
  Example: MreBCD of Bacillus subtilis MreB, 337 aas, (Q01465) MreC, 290 aas, (Q01466) MreD, 172 aas, (Q01467) [Firmicutes]
  Substrates: folic acid
  Proteins: mreB (Q01465) - Cell shape-determining protein MreB - Bacillus subtilis (strain 168) - 1 TMS; mreC (Q01466) - Cell shape-determining protein MreC - Bacillus subtilis (strain 168) - 1 TMS - Cell membrane; mreD (Q01467) - Rod shape-determining protein MreD - Bacillus subtilis (strain 168) - 5 TMS

9.B.157.1.2  The MreBCD complex.
  Example: MreBCD of Bacillus halodurans MreB, 346 aas (Q9K8H5) MreC, 293 aas (Q9K8H6) MreD, 174 aas (Q9K8H7) [Firmicutes]
  Substrates: folic acid
  Proteins: Q9K8H5 - Cell-shape determining protein - Bacillus halodurans (strain ATCC BAA-125 / DSM 18197 / FERM 7344 / JCM 9153 / C-125) - 1 TMS; Q9K8H6 - Cell shape-determining protein MreC - Bacillus halodurans (strain ATCC BAA-125 / DSM 18197 / FERM 7344 / JCM 9153 / C-125) - 1 TMS; Q9K8H7 - Cell-shape determining protein - Bacillus halodurans (strain ATCC BAA-125 / DSM 18197 / FERM 7344 / JCM 9153 / C-125) - 5 TMS

9.B.157.1.3  Cell shape determining complex, MreBCD (347, 367 and 162 aas, respectively) (Kruse et al. 2005). MreB is homologous to the chaperone protein Hsc70 (TC# 1.A.33.1.1) and the HscA homologues presented under TC#s 9.B.157.1.1 - 3.
  Example: MreBCD of E. coli [Proteobacteria]
  Substrates: folic acid
  Proteins: mreB (P0A9X4) - Cell shape-determining protein MreB - Escherichia coli (strain K12); mreC (P16926) - Cell shape-determining protein MreC - Escherichia coli (strain K12) - 1 TMS - Cell inner membrane / Single-pass membrane protein; mreD (P0ABH4) - Rod shape-determining protein MreD - Escherichia coli (strain K12) - 6 TMS - Cell inner membrane / Multi-pass membrane protein

9.B.157.1.4  MreBCD homologues
  Example: MreBCD homologues of Leptospira interrogans MreB, 409 aas (Q8F2L2) MreC, 377 aas (Q8F2L4) MreD, 170 aas (Q8F2L5) [Spirochaetes]
  Proteins: Q8F2L4 - MreC - Leptospira interrogans serogroup Icterohaemorrhagiae serovar Lai (strain 56601) - 2 TMS; Q8F2L2 - Actin-like ATPase involved in cell morphogenesis - Leptospira interrogans serogroup Icterohaemorrhagiae serovar Lai (strain 56601) - 1 TMS; Q8F2L5 - Cell shape-determining protein - Leptospira interrogans serogroup Icterohaemorrhagiae serovar Lai (strain 56601) - 5 TMS

9.B.157.1.5  MreBCD cell shape-determining complex: Three proteins involved in Streptomyces coeicolor spore cell wall synthesis to form the thickened septum (relative to the vegegative cell wall). MreB is 342 aas long with possibly 1 TMS at about residue 180, a second protein, MreC, which is 366 residues long with possibly 3 TMSs, one N-terminal, one at about residue 160, and one at about residue 280, and MreD, which is 223 aas long and has 5 TMSs. This system has been characterized (Sigle et al. 2015; Vollmer et al. 2019). MreB gives a TC BLAST score of e-128; MreC gives a TC BLAST score of e-10, and MreD give a TC BLAST score of 0.0001 all with 9.B.157.1.4, showing that all 3 protein constituents are homology with other members of the family, but with greatly differing degrees of sequence similarities. MreD with 5 TMSs gives a TC BLAST score of 0.0004 with T# 3.A.1.28.2, suggesting a relationship with an ABC-type membrane transport protein.
  Example: Bacteria Actinomycetota MreBCD of Streptomyces coeicolor
  Proteins: O33619 - Cell shape-determining protein MreB - Streptomyces coelicolor - 1 TMS; O33620 - Cell shape-determining protein MreC - Streptomyces coelicolor - 2 TMS; O33621 - MreD protein - Streptomyces coelicolor - 5 TMS